MNXR193770: reaction in the MetaNetX namespace

Reaction: P. gingivalis Kdo2-lipid A (3'-deacylated, 4'-dephosphorylated) + (3R)-3-hydroxy-13-methyltetradecanoate + H(+) = P. gingivalis Kdo2-lipid A (penta-acylated, 4'-dephosphorylated) + H2O
Mass and charge balanced.
Compounds:
- P. gingivalis Kdo2-lipid A (3'-deacylated, 4'-dephosphorylated) (MNXM1132815; metacycM:CPD-24243), C94H169N2O33P, charge -4, SMILES CCCCCCCCCCCCCCCC(=O)O[C@H](CCCCCCCCCCCC(C)C)CC(=O)N[C@H]1[C@H](OC[C@H]2O[C@H](OP(=O)([O-])[O-])[C@H](NC(=O)C[C@H](O)CCCCCCCCCCCC(C)C)[C@@H](OC(=O)C[C@H](O)CCCCCCCCCCCCC)[C@@H]2O)O[C@H](CO[C@]2(C(=O)[O-])C[C@@H](O[C@]3(C(=O)[O-])C[C@@H](O)[C@@H](O)[C@@H]([C@H](O)CO)O3)[C@@H](O)[C@@H]([C@H](O)CO)O2)[C@@H](O)[C@@H]1O
- (3R)-3-hydroxy-13-methyltetradecanoate (MNXM1132816; metacycM:CPD-24244), C15H29O3, charge -1, SMILES CC(C)CCCCCCCCC[C@@H](O)CC(=O)[O-]
- H(+) (MNXM1; mnx:PROTON), H, charge 1, SMILES [H+]
- P. gingivalis Kdo2-lipid A (penta-acylated, 4'-dephosphorylated) (MNXM1132817; metacycM:CPD-24245), C109H197N2O35P, charge -4, SMILES CCCCCCCCCCCCCCCC(=O)O[C@H](CCCCCCCCCCCC(C)C)CC(=O)N[C@H]1[C@H](OC[C@H]2O[C@H](OP(=O)([O-])[O-])[C@H](NC(=O)C[C@H](O)CCCCCCCCCCCC(C)C)[C@@H](OC(=O)C[C@H](O)CCCCCCCCCCCCC)[C@@H]2O)O[C@H](CO[C@]2(C(=O)[O-])C[C@@H](O[C@]3(C(=O)[O-])C[C@@H](O)[C@@H](O)[C@@H]([C@H](O)CO)O3)[C@@H](O)[C@@H]([C@H](O)CO)O2)[C@@H](O)[C@@H]1OC(=O)C[C@H](O)CCCCCCCCCC(C)C
- H2O (WATER; mnx:WATER), H2O, charge 0, SMILES [H]O[H]
EC numbers: 3.1.1.M23

The same reaction in each source database:
- MetaCyc RXN-22252: P. gingivalis Kdo2-lipid A (penta-acylated, 4'-dephosphorylated) + H2O => P. gingivalis Kdo2-lipid A (3'-deacylated, 4'-dephosphorylated) + (3R)-3-hydroxy-13-methyltetradecanoate + H+
